Biosynthesis and breakdown of I3M
Indole-3-Acetonitrile Production from Indole Glucosinolates Deters Oviposition by Pieris rapae. Martin de Vos, et al. Plant Physiol. 2008 Mar;146(3):916-926. PMC2259081, F1

Biosynthesis and breakdown of I3M. Indole glucosinolates are derived from Trp, with CYP79B2 (At4g39950), CYP79B3 (At2g22330), CYP83B1 (At4g31500), C-S lyase (At2g20610), UGT74B1 (At1g24100), and AtST5a (At5g74100) being key enzymes in the biosynthetic pathway. Indole glucosinolate hydrolysis depends on myrosinases TGG1 (At5g26000) and TGG2 (At5g25980), which have redundant function. ESP (At1g54040) directs the breakdown of I3M toward IAN rather than I3C.
